CoM biosynthesis pathways in methanogens
Overexpression of 2-mercaptoethanesulfonate biosynthesis genes comDE protects methane-producing archaea from oxidative stress. Alicia M. Salvi, et al. J Bacteriol. 2025 Dec;207(12). PMC12713407, F2

CoM biosynthesis pathways in methanogens. In Methanosarcinales and Class II methanogens (gray box), CoM synthesis begins with O-phospho-L-serine. Cysteate synthase (MA3297) catalyzes a β-elimination of phosphate from O-phospho-L-serine. followed by a β-addition of sulfite to produce L-cysteate. Aspartate aminotransferase (MA1816) catalyzes a transamination reaction between L-cysteate and α-ketoglutarate to form sulfopyruvate and L-glutamate. Sulfopyruvate decarboxylase (ComDE, MA3298) enzymatically decarboxylates sulfopyruvate to form sulfoacetaldehyde. Enzymatic conversion from sulfoacetaldehyde to CoM is currently undocumented, although it is believed that a reductive reaction between sulfide and sulfoacetaldehyde could form CoM autocatalytically. Class I methanogens instead synthesize CoM from phosphoenol pyruvate using ComABC enzymes, which are lacking in Class II methanogens
